Reaction: H+ + NADPH + O2 + 2-Dimethylallyl-(6aS,11aS)-3,6a,9-trihydroxypterocarpan <-> 2 H2O + NADP+ + (-)-Glyceollin II (SABIO-RK)